A KEGG ortholog group

Functional classification
- KEGG Orthology (KO) > Brite Hierarchies > Protein families: signaling and cellular processes > Domain-containing proteins not elsewhere classified
- Domain-containing proteins not elsewhere classified > EF-hand domain-containing proteins > Other EF-hand domain-containing proteins

This ortholog is EF-hand domain-containing family member D2.
KEGG ortholog K23922
Symbol: EFHD2

Genes in model organisms
- Homo sapiens (human): EFHD2
- Mus musculus (house mouse): Efhd2
- Drosophila melanogaster (fruit fly): Swip-1
- Rattus norvegicus (rat): Efhd2
- Danio rerio (zebrafish): efhd2

References
- Vuadens F et al. Identification of swiprosin 1 in human lymphocytes. Proteomics 4:2216-20 (2004) PMID:15274114
